CNGA2+CNGB1
Organism: Homo sapiens
Identifier: complex of Q14028_Q16280

Regulation collected from pathway and interaction resources:
1. CNGA2 (Cyclic nucleotide-gated channel alpha-2) acts on CNGA2+CNGB1 [Cellinker; PMID 11739960, 12626507, 17032767]
2. CNGB1 (Cyclic nucleotide-gated channel beta-1) acts on CNGA2+CNGB1 [Cellinker; PMID 11739960]

Intercellular roles and location: adhesion, cell adhesion, ion channel, plasma membrane, receptor, transmembrane, transporter